MNXR150048: R07712

Reaction: (2S)-liquiritigenin (MNXM1370925) = 4',7-dihydroxyflavone (MNXM6132)
Not balanced or not checked.
Compounds:
- (2S)-liquiritigenin (MNXM1370925; chebi:28777), C15H12O4, charge 0, SMILES O=C1C[C@@H](C2=CC=C(O)C=C2)OC2=C1C=CC(O)=C2
- 4',7-dihydroxyflavone (MNXM6132; chebi:29503), C15H10O4, charge 0, SMILES O=C1C=C(C2=CC=C(O)C=C2)OC2=C1C=CC(O)=C2

The same reaction in each source database:
- ModelSEED rxn07526 (R07712): Liquiritigenin = 3 H+ + 7,4'-Dihydroxyflavone
